Equation: (E)-ferulate + H2O = vanillin + acetate
Left side:
- (E)-ferulate [trans-ferulate]: CHEBI:29749; formula C10H9O4, charge -1; SMILES COc1cc(/C=C/C(=O)[O-])ccc1O
- H2O [water]: CHEBI:15377; formula H2O, charge 0; SMILES O
Right side:
- vanillin: CHEBI:18346; formula C8H8O3, charge 0; SMILES COc1cc(C=O)ccc1O
- acetate: CHEBI:30089; formula C2H3O2, charge -1; SMILES CC(=O)[O-]
Reaction SMILES (left to right): COC1=C(O)C=CC(/C=C/C(=O)[O-])=C1.[H]O[H]>>[H]C(=O)C1=CC(OC)=C(O)C=C1.CC(=O)[O-]
Status: approved, chemically balanced.

Enzymes curated in Swiss-Prot (2 proteins, 2 organisms):
- Glechoma hederacea (Ground-ivy): VAN (A0A068CNX1; physiological direction left-to-right; experimental; PMID:24941968)
- Vanilla planifolia (Vanilla): VAN (A0A0F7G352; physiological direction left-to-right; experimental; PMID:24941968, PMID:29186560)

Literature: PMID:24941968, PMID:28357540

Enzyme classification: EC 4.1.2.65, ferulate hydratase/lyase
Cross-references: MetaCyc RXN-24253
Comment: Multi-step reaction: RHEA:79427 and RHEA:79439
Rhea entry RHEA:76491.
